EC 2.3.1.184: acyl-homoserine-lactone synthase (BRENDA) (part 1 of 3)
KEGG pathways: Cysteine and methionine metabolism
MetaCyc pathways: autoinducer AI-1 biosynthesis

Protein in Pseudomonas aeruginosa: studied in [Raychaudhuri 2005, Kambam 2009, Tsai 2010, Mangwani 2015, Hansen 2015]; rhlI (P54291) (RhlI; gene rhlI) [Parsek 1997]; gene lasI [Gould 2004, Rampioni 2012]; gene rhlI [Parsek 1999]; A9JPX3, A9JPX5 (A9JPX3: rice rhizosphere isolate, and knockout mutations; A9JPX5: rice rhizosphere isolate, and knockout mutations) [Steindler 2009]; lasI (P33883), rhlI (P54291) [Chang 2014]; bacterium from cattle rumen [Yang 2018]
Reaction and mechanism in Pseudomonas aeruginosa: an acyl-[acyl-carrier protein] + S-adenosyl-L-methionine = an [acyl-carrier protein] + S-methyl-5'-thioadenosine + an N-acyl-L-homoserine lactone (structures of substrate, product, and transition state, overview) [Raychaudhuri 2005]; an acyl-[acyl-carrier protein] + S-adenosyl-L-methionine = an [acyl-carrier protein] + S-methyl-5'-thioadenosine + an N-acyl-L-homoserine lactone (RhlI contains no active site cysteine, residues R24, F28, W34, E46, D48, D51, G68, C67, R71, E101, S103, and R104 are critical for catalytic activity) [Parsek 1997]; an acyl-[acyl-carrier protein] + S-adenosyl-L-methionine = an [acyl-carrier protein] + S-methyl-5'-thioadenosine + an N-acyl-L-homoserine lactone (substrate binding structure) [Gould 2004]; an acyl-[acyl-carrier protein] + S-adenosyl-L-methionine = an [acyl-carrier protein] + S-methyl-5'-thioadenosine + an N-acyl-L-homoserine lactone (RhlI shows a sequential, ordered ping-pong reaction mechanism with S-adenosyl-L-methionine binding first) [Parsek 1999]
Natural substrates and products in Pseudomonas aeruginosa: S-adenosyl-L-methionine + butyryl-[acyl-carrier protein] -> 5'-methylthioadenosine + N-butyryl-L-homoserine-1,4-lactone + [acyl-carrier protein] (substrate of RhlI, synthesis of a quorum-sensing molecule involved in the regulation of many processes involving the bacterial virulence and infectivity) [Raychaudhuri 2005]; the enzyme is involved in quorum-sensing signaling by synthesizing the signaling molecules, the autoinducers N-acylhomoserine lactones, the enzyme acts as a quorum-sensing signal generator [Parsek 1997]; S-adenosyl-L-methionine + butyryl-[acyl-carrier protein] -> 5'-methylthioadenosine + N-butyryl-L-homoserine-1,4-lactone + [acyl-carrier protein] [Parsek 1997]; LasI and LasR form a quorum-sensing system playing a pivotal role in virulence gene regulation of the opportunistic human pathogen Pseudomonas aeruginosa [Gould 2004]; S-adenosyl-L-methionine + 3-oxododecanoyl-[acyl-carrier protein] -> 5'-methylthioadenosine + N-3-oxododecanoyl-L-homoserine-1,4-lactone + [acyl-carrier protein] (substrate of LasI) [Gould 2004]; the enzyme is involved in quorum-sensing signaling by synthesizing the signaling molecules which regulates the virulence genes, N-acylhomoserine lactones are autoinducers, the enzyme acts as a quorum-sensing signal generator, mechanism, overview [Parsek 1999]; 3-oxododecanoyl-[acyl carrier protein] + S-adenosyl-L-methionine => N-(3-oxododecanoyl)-homoserine lactone + [acyl carrier protein] + 5'-methyl-thioadenosine [Steindler 2009]; butanoyl [acyl carrier protein] + S-adenosyl-L-methionine => N-butanoyl homoserine lactone + [acyl carrier protein] + 5'-methyl-thioadenosine [Steindler 2009, Kambam 2009]; hexanoyl [acyl carrier protein] + S-adenosyl-L-methionine => N-hexanoyl homoserine lactone + [acyl carrier protein] + 5'-methyl-thioadenosine (production is only 1/15 of N-butanoyl homoserine lactone) [Kambam 2009]; 3-oxo-dodecanoyl-[acyl-carrier protein] + S-adenosyl-L-methionine -> [acyl-carrier protein] + S-methyl-5'-thioadenosine + N-3-oxododecanoyl-L-homoserine lactone [Rampioni 2012]; 3-oxododecanoyl-[acyl-carrier protein] + S-adenosyl-L-methionine -> [acyl-carrier protein] + S-methyl-5'-thioadenosine + N-3-oxododecanoyl-L-homoserine lactone (LasI) [Tsai 2010]; an acyl-[acyl-carrier protein] + S-adenosyl-L-methionine -> an [acyl-carrier protein] + S-methyl-5'-thioadenosine + an N-acyl-L-homoserine lactone [Tsai 2010]; butanoyl-[acyl-carrier protein] + S-adenosyl-L-methionine -> [acyl-carrier protein] + S-methyl-5'-thioadenosine + butanoyl-L-homoserine lactone (RhlI) [Tsai 2010]
Substrates and products in Pseudomonas aeruginosa: S-adenosyl-L-methionine + butyryl-CoA -> 5'-methylthioadenosine + N-butyryl-L-homoserine-1,4-lactone + CoA (substrate of RhlI, very low activity) [Raychaudhuri 2005]; S-adenosyl-L-methionine + butyryl-[acyl-carrier protein 1] -> 5'-methylthioadenosine + N-butyryl-L-homoserine-1,4-lactone + [acyl-carrier protein 1] (substrate of RhlI, three different [acyl-carrier-protein] isozymes from Pseudomonas aeruginosa serve as substrates) [Raychaudhuri 2005]; S-adenosyl-L-methionine + butyryl-[acyl-carrier protein 2] -> 5'-methylthioadenosine + N-butyryl-L-homoserine-1,4-lactone + [acyl-carrier protein 2] (substrate of RhlI, three different [acyl-carrier-protein] isozymes from Pseudomonas aeruginosa serve as substrates) [Raychaudhuri 2005]; S-adenosyl-L-methionine + butyryl-[acyl-carrier protein 3] -> 5'-methylthioadenosine + N-butyryl-L-homoserine-1,4-lactone + [acyl-carrier protein 3] (substrate of RhlI, three different [acyl-carrier-protein] isozymes from Pseudomonas aeruginosa serve as substrates, very low activity with ACP3) [Raychaudhuri 2005]; substrate specificity of RhlI, no activity with butyrate, hexanoyl-CoA, and decanoyl-[acyl-carrier-protein], no activity with S-adenosyl-L-homocysteine, S-adenosyl-L-cysteine, L-homoserine lactone, L-homocystein, L-homoserine, and L-methionine as substrates [Parsek 1999]; S-adenosyl-L-methionine + butyryl-CoA -> 5'-methylthioadenosine + N-butyryl-L-homoserine-1,4-lactone + CoA [Parsek 1999]; S-adenosyl-L-methionine + butyryl-S-adenosyl-L-methionine -> 5'-methylthioadenosine + N-butyryl-L-homoserine-1,4-lactone + S-adenosyl-L-methionine [Parsek 1999]; S-adenosyl-L-methionine + butyryl-[acyl-carrier protein] -> 5'-methylthioadenosine + N-butyryl-L-homoserine-1,4-lactone + [acyl-carrier protein] [Parsek 1999]; S-adenosyl-L-methionine + hexanoyl-[acyl-carrier protein] -> 5'-methylthioadenosine + N-hexanoyl-L-homoserine-1,4-lactone + [acyl-carrier protein] [Parsek 1999]; S-adenosyl-L-methionine + octanoyl-[acyl-carrier protein] -> 5'-methylthioadenosine + N-octanoyl-L-homoserine-1,4-lactone + [acyl-carrier protein] [Parsek 1999]; 3-oxododecanoyl-[acyl-carrier protein] + S-adenosyl-L-methionine -> N-(3-oxododecanoyl)-L-homoserine lactone + [acyl-carrier protein] + S-methyl-5'-thioadenosine [Mangwani 2015]; butanoyl-[acyl-carrier protein] + S-adenosyl-L-methionine -> N-butanoyl-L-homoserine lactone + [acyl-carrier protein] + S-methyl-5'-thioadenosine [Mangwani 2015]
Metals and ions in Pseudomonas aeruginosa: Mg2+ [Raychaudhuri 2005]
Inhibitors (-) in Pseudomonas aeruginosa: 5'-methylthioadenosine (67% inhibition at 0.05 mM, 91% inhibition at 0.5 mM) [Parsek 1999]; butyryl-S-adenosyl-L-methionine (24% inhibition at 0.05 mM, 65% inhibition at 0.5 mM) [Parsek 1999]; no inhibition by N-butyryl-L-homoserine-1,4-lactone, CoA, NADH, L-methionine, L-homocysteine, L-homoserine-1,4-lactone, pantothenate, L-homoserine, butyric acid, cerulenin, ATP, ADP, 4-hydroxybutyrate, butyryl-CoA, and apo-ACP [Parsek 1999]; S-Adenosyl-D-homocysteine (43% inhibition at 0.05 mM, 88% inhibition at 0.5 mM) [Parsek 1999]; S-adenosyl-L-cysteine (77% inhibition at 0.05 mM, 97% inhibition at 0.5 mM) [Parsek 1999]; S-adenosyl-L-homocysteine (62% inhibition at 0.05 mM, 91% inhibition at 0.5 mM) [Parsek 1999]; sinefungin (58% inhibition at 0.1 mM) [Parsek 1999]; [Acyl-carrier-protein] (holo-[acyl-carrier-protein], 2% inhibition at 0.05 mM, 55% inhibition at 0.5 mM) [Parsek 1999]; 2-(4-cyclopentyl-1H-1,2,3-triazol-1-yl)-N-[(3S)-2-oxotetrahydrofuran-3-yl]acetamide IC50 value for growth of Pseudomonas aeruginosa 0.610 mM Pseudomonas aeruginosa [Hansen 2015]; 2-(4-hexyl-1H-1,2,3-triazol-1-yl)-N-[(3S)-2-oxotetrahydrofuran-3-yl]acetamide IC50 value for growth of Pseudomonas aeruginosa 0.425 mM Pseudomonas aeruginosa [Hansen 2015]; 3-[4-(3-formylphenyl)-1H-1,2,3-triazol-1-yl]-N-[(3S)-2-oxotetrahydrofuran-3-yl]propanamide IC50 value for growth of Pseudomonas aeruginosa 0.381 mM Pseudomonas aeruginosa [Hansen 2015]; salicylic acid [Chang 2014]; Tannic acid (efficiently inhibits N-acylhomoserine lactone production by isoform RhlI, specifically target short-chain N-acylhomoserine lactone synthase RhlI) [Chang 2014]; trans-cinnamaldehyde (efficiently inhibits N-acylhomoserine lactone production by isoform RhlI, specifically target short-chain N-acylhomoserine lactone synthase RhlI. trans-Cinnamaldehyde reduces the quorum-sensing-regulated pyocyanin production up to 42%; molecular docking ananlysis, mainly interacts with substrate binding sites. trans-Cinnamaldehyde is locked deeply into the binding site and forms hydrophobic and Pi-Pi interactions with surrounding residues Phe27, Trp33 and Phe105 and one hydrogen bond with Arg30) [Chang 2014]
KM in Pseudomonas aeruginosa: 0.0059 mM for butyryl-[acyl-carrier protein 2] (pH 8.8, 25°C, recombinant enzyme) [Raychaudhuri 2005]; 0.0074 mM for butyryl-[acyl-carrier protein 1] (pH 8.8, 25°C, recombinant enzyme) [Raychaudhuri 2005]; 0.2 mM for butyryl-CoA (pH 8.8, 25°C, recombinant enzyme) [Raychaudhuri 2005]; 0.283 mM for butyryl-[acyl-carrier protein 3] (pH 8.8, 25°C, recombinant enzyme) [Raychaudhuri 2005]; reaction kinetics of recombinant RhlI [Parsek 1999]; 0.006 mM for butyryl-[acyl-carrier protein] (pH 7.8, 37°C, recombinant RhlI) [Parsek 1999]; 0.008 mM for hexanoyl-[acyl-carrier protein] (pH 7.8, 37°C, recombinant RhlI) [Parsek 1999]; 0.014 mM for S-adenosyl-L-methionine (pH 7.8, 37°C, recombinant RhlI) [Parsek 1999]; 0.038 mM for butyryl-S-adenosyl-L-methionine (pH 7.8, 37°C, recombinant RhlI) [Parsek 1999]; 0.043 mM for octanoyl-[acyl-carrier protein] (pH 7.8, 37°C, recombinant RhlI) [Parsek 1999]; 0.23 mM for butyryl-CoA (pH 7.8, 37°C, recombinant RhlI) [Parsek 1999]
kcat in Pseudomonas aeruginosa: 0.026 s-1 for butyryl-[acyl-carrier protein 3] (pH 8.8, 25°C, recombinant enzyme) [Raychaudhuri 2005]; 0.05 s-1 for butyryl-CoA (pH 8.8, 25°C, recombinant enzyme) [Raychaudhuri 2005]; 0.35 s-1 for butyryl-[acyl-carrier protein 1] (pH 8.8, 25°C, recombinant enzyme) [Raychaudhuri 2005]; 0.46 s-1 for butyryl-[acyl-carrier protein 2] (pH 8.8, 25°C, recombinant enzyme) [Raychaudhuri 2005]
Specific activity in Pseudomonas aeruginosa: activities of mutant LasI enzymes [Gould 2004]; 0.0021 µmol/min/mg (purified recombinant RhlI) [Parsek 1999]
Function in Pseudomonas aeruginosa: physiological function (quorum sensing regulates motility and lipase, and antifungal activities) [Steindler 2009]; physiological function (quorum sensing regulates motility and lipase, protease, and antifungal activities) [Steindler 2009]; physiological function (quorum sensing systems rely on a signal receptor and a synthase producing N-acyl-homoserine lactone(s) as the signal molecule(s). The rsaL gene, located between the signal receptor and synthase genes, encodes a repressor limiting signal synthase expression and hence signal molecule production, molecular mechannism, overview) [Rampioni 2012]; the LasR protein of Pseudomonas aeruginosa is a central component of a regulatory web that controls the expression of hundreds of genes, some of which play direct roles in disease, molecular mechanism of action of LasR as transcription factor, it detects 3-oxododecanoyl-L-homoserine lactone, overview. The so-called orphan receptor QscR, which also detects 3-oxododecanoyl-L-homoserine lactone. The second quorum sensing receptor, RhlR, detects butanoyl-L-homoserine lactone and interacts with its cognate AHL synthase, RhlI. Unlike LuxR, LasR does not detectably release its N-acyl-homoserine lactone. It binds to six LasR-dependent promoters [Tsai 2010]; physiological function (chemical communication within populations of bacteria enable them to estimate their population density, a process sometimes referred to as quorum sensing. Signalling among Proteobacteria often involves N-acyl-homoserine lactones, which have identical polar head groups and a variety of hydrophobic acyl groups that differ in length, oxidation, and desaturation. AHL signal molecules are often referred to as autoinducers. They are synthesized by LuxI-type AHL synthases. Most LuxR-type receptors, i.e. LuxR, LasR, and TraR, require N-acyl-homoserine lactones for function and in at least some cases, N-acyl-homoserine lactones are required for protein folding and protease resistance. The LasR/LasI system stimulates production of the RhlI/RhlR system, causing the two Pseudomonas aeruginosa quorum-sensing circuits to initiate sequentially) [Tsai 2010]
Expression in Pseudomonas aeruginosa: down-regulated (RsaLWCS does not show a repressive effect on the promoter of the QS signal synthase gene lasI in Pseudomonas aeruginosa. RsaLWCS formed stable complexes with the promoter of lasI, the gene orthologous to ppuI. RsaLWCS regulates siderophore-mediated growth limitation of plant pathogens and biofilm formation, two processes relevant for plant growth-promoting activity. RsaL binds close to LasR on the same bidirectional promoter, repressing the transcription of both the lasI and rsaL genes. Molecular mechanism, overview) [Rampioni 2012]; down-regulated (expression of isoform RhlI decreases during log phase of biofilm growth) [Mangwani 2015]; up-regulated (expression of isoform LasI increases with increase in biofilm growth) [Mangwani 2015]
Variants in Pseudomonas aeruginosa: C126S (site-directed mutagenesis, the mutant shows 81.5% activity compared to the wild-type enzyme) [Parsek 1997]; C67S (site-directed mutagenesis, the mutant shows 1.9% activity compared to the wild-type enzyme) [Parsek 1997]; C67S/C69S (site-directed mutagenesis, the mutant shows 0.8% activity compared to the wild-type enzyme) [Parsek 1997]; C69S (site-directed mutagenesis, the mutant shows 30.4% activity compared to the wild-type enzyme) [Parsek 1997]; C89S (site-directed mutagenesis, the mutant shows 63% activity compared to the wild-type enzyme) [Parsek 1997]; D48N (site-directed mutagenesis, inactive mutant) [Parsek 1997]; D51N (site-directed mutagenesis, nearly inactive mutant) [Parsek 1997]; E101K (site-directed mutagenesis, inactive mutant) [Parsek 1997]; E144K (site-directed mutagenesis, the mutant shows 43.5% activity compared to the wild-type enzyme) [Parsek 1997]; E46K (site-directed mutagenesis, inactive mutant) [Parsek 1997]; F28L (site-directed mutagenesis, the mutant shows 0.18% activity compared to the wild-type enzyme) [Parsek 1997]; G159E (site-directed mutagenesis, the mutant shows 44.6% activity compared to the wild-type enzyme) [Parsek 1997]; G68D (site-directed mutagenesis, the mutant shows 0.075% activity compared to the wild-type enzyme) [Parsek 1997]; G68E (site-directed mutagenesis, inactive mutant) [Parsek 1997]; screening of diverse mutants constructrd by random mutagenesis, overview [Parsek 1997]; R104C (site-directed mutagenesis, nearly inactive mutant) [Parsek 1997]; R104H (site-directed mutagenesis, nearly inactive mutant) [Parsek 1997]; R24W (site-directed mutagenesis, inactive mutant) [Parsek 1997]; R71C (site-directed mutagenesis, the mutant shows 0.05% activity compared to the wild-type enzyme) [Parsek 1997]; R71H (site-directed mutagenesis, inactive mutant) [Parsek 1997]; S103E (site-directed mutagenesis, the mutant shows 5.4% activity compared to the wild-type enzyme) [Parsek 1997]; W34G (site-directed mutagenesis, the mutant shows 0.10% activity compared to the wild-type enzyme) [Parsek 1997]; W34Y (site-directed mutagenesis, the mutant shows 60% activity compared to the wild-type enzyme) [Parsek 1997]; K150E/R154QE (site-directed mutagenesis, the mutant shows highly reduced activity compared to the fully active mutant LasIDELTAG) [Gould 2004]; K150Q (site-directed mutagenesis, the mutant shows similar activity as the fully active mutant LasIDELTAG) [Gould 2004]; K150Q/R154Q (site-directed mutagenesis, the mutant shows reduced activity compared to the fully active mutant LasIDELTAG) [Gould 2004]
Variants in Pseudomonas aeruginosa: R154E (site-directed mutagenesis, the mutant shows reduced activity compared to the fully active mutant LasIDELTAG) [Gould 2004]; R154Q (site-directed mutagenesis, the mutant shows similar activity as the fully active mutant LasIDELTAG) [Gould 2004]; R172A (site-directed mutagenesis, the mutant shows increased activity compared to the fully active mutant LasIDELTAG) [Gould 2004]; strains lacking RhlI/R or LasI/R are created [Steindler 2009]; E7K/F147L/P159E/E182G (strain R2: cells produce twicefold amount of butanoyl homoserine lactone compared to wild type and yield a hexanoyl homoserine lactone level comparable to the butanoyl homoserine lactone concentration) [Kambam 2009]; E7K/F147L/V201M (strain R1: cells produce twicefold amount of butanoyl homoserine lactone compared to wild type) [Kambam 2009]
pH optimum in Pseudomonas aeruginosa: 8.8 (assay at) [Raychaudhuri 2005]; 7.8 (assay at) [Parsek 1999]
pH range in Pseudomonas aeruginosa: pH-profile [Raychaudhuri 2005]
Temperature optimum in Pseudomonas aeruginosa: 25 °C (assay at) [Raychaudhuri 2005]; 37 °C (assay at) [Parsek 1999]
Crystal structure in Pseudomonas aeruginosa: purified recombinant detagged LasIDELTAG, hanging drop vapour diffusion method, from 1.5 M ammonium sulfate, 0.125 M disodium sulfate, and 0.1 M MOPS, pH 6.5, cryoprotection with 15% glycerol, heavy atom derivatization with Hg2+, single isomorphous replacement with anomalous scattering, X-ray diffraction structure determination and analysis at 2.3-3.1 A resolution, structure modeling [Gould 2004]
Cloning in Pseudomonas aeruginosa: gene rhlI, overexpression in Escherichia coli strain XL 1-Blue as maltose binding protein-fusion protein, overexpression of His-tagged RhlI in Escherichia coli strain BL21(DE3) [Raychaudhuri 2005]; expression of wild-type and mutant enzymes in Escherichia coli [Parsek 1997]; functional overexpression of His-tagged LasIDELTAG and point mutants in Escherichia coli as soluble proteins [Gould 2004]; gene rhlI, expression in Escherichia coli strain XL 1-Blue [Parsek 1999]; expressed in Escherichia coli [Kambam 2009]; gene lasI, genetic organization and las genetic locus [Rampioni 2012]; expression in Escherichia coli [Chang 2014, Yang 2018]
Purification in Pseudomonas aeruginosa: recombinant maltose binding protein-fusion enzyme RhlI from Escherichia coli strain XL 1-Blue by amylose affinity chromatography, recombinant His-tagged RhlI from Escherichia coli strain BL21(DE3) by nickel affinity chromatography [Raychaudhuri 2005]; recombinant His-tagged LasIDELTAG from Escherichia coli by nickel affinity chromatography and gel filtration, the His-tag is removed by thrombin cleavage [Gould 2004]; recombinant RhlI 95fold from Escherichia coli strain XL 1-Blue by anion and cation exchange chromatography and gel filtration [Parsek 1999]
Application in Pseudomonas aeruginosa: degradation (a significant positive correlation is observed between isoform LasI expression and polycyclic aromatic hydrocarbon degradation. Expression of isoform LasI increases with increase in biofilm growth, while the expression of isoform RhlI decreases during log phase of biofilm growth. Degradation of phenanthrene and pyrene by Pseudomonas aeruginosa N6P6 is affected by biofilm growth and LasI expression. The respective phenanthrene degradation for 15, 24, 48, and 72 h old biofilm after 7 days is 21.5, 54.2, 85.6, and 85.7%. The corresponding pyrene degradation is 15, 18.28, 47.56, and 46.48%, respectively, after 7 days) [Mangwani 2015]
Names used in Pseudomonas aeruginosa: acylhomoserine lactone synthase [Raychaudhuri 2005, Parsek 1997]; RhlI [Raychaudhuri 2005, Parsek 1997, Parsek 1999, Kambam 2009, Tsai 2010, Mangwani 2015, Chang 2014]; autoinducer synthesis protein rhlI [Parsek 1997]; acyl-homoserinelactone synthase [Gould 2004]; AHL synthase [Gould 2004, Tsai 2010]; LasI [Gould 2004, Rampioni 2012, Tsai 2010, Mangwani 2015, Chang 2014]; LasR [Gould 2004]; acyl homoserine lactone synthase [Parsek 1999]; the enzyme belongs to the LuxI family [Parsek 1999]; 3-oxo-C12-HSL synthase [Steindler 2009]; C4-HSL synthase [Steindler 2009]; LasI/R [Steindler 2009]; RhlI/R [Steindler 2009]; LasI synthase [Rampioni 2012]; LuxI [Yang 2018]

Protein in Aliivibrio fischeri: genes ainS, luxM, and luxI [Hanzelka 1999]; gene luxI [Schaefer 1996]; studied in [Tsai 2010]
Natural substrates and products in Aliivibrio fischeri: S-adenosyl-L-methionine + 3-hydroxybutyryl-[acyl-carrier protein] -> 5'-methylthioadenosine + N-3-hydroxybutyryl-L-homoserine-1,4-lactone + [acyl-carrier protein] (substrate of LuxM) [Hanzelka 1999]; S-adenosyl-L-methionine + 3-oxohexanoyl-[acyl-carrier protein] -> 5'-methylthioadenosine + N-3-oxohexanoyl-L-homoserine-1,4-lactone + [acyl-carrier protein] (substrate of LuxI) [Hanzelka 1999]; S-adenosyl-L-methionine + octanoyl-[acyl-carrier protein] -> 5'-methylthioadenosine + N-octanoyl-L-homoserine-1,4-lactone + [acyl-carrier protein] (substrate of AinS) [Hanzelka 1999]; acylhomoserine lactones are autoinducers of quorum-sensing signaling [Schaefer 1996]; S-adenosyl-L-methionine + 3-oxohexanoyl-[acyl-carrier protein] -> 5'-methylthioadenosine + N-3-oxohexanoyl-L-homoserine-1,4-lactone + [acyl-carrier protein] [Schaefer 1996]; S-adenosyl-L-methionine + hexanoyl-[acyl-carrier protein] -> 5'-methylthioadenosine + N-hexanoyl-L-homoserine-1,4-lactone + [acyl-carrier protein] [Schaefer 1996]; 3-oxohexanoyl-[acyl-carrier protein] + S-adenosyl-L-methionine -> [acyl-carrier protein] + S-methyl-5'-thioadenosine + N-3-oxohexanoyl-L-homoserine lactone [Tsai 2010]; an acyl-[acyl-carrier protein] + S-adenosyl-L-methionine -> [acyl-carrier protein] + S-methyl-5'-thioadenosine + an N-acyl-L-homoserine lactone [Tsai 2010]
Substrates and products in Aliivibrio fischeri: substrate specificity of AinS, weak activity with S-adenosyl-L-ethionine, and butyryl-[acyl-carrier-protein], no activity with sodium octanoate [Hanzelka 1999]; S-adenosyl-L-methionine + decanoyl-[acyl-carrier protein] -> 5'-methylthioadenosine + N-decanoyl-L-homoserine-1,4-lactone + [acyl-carrier protein] (substrate of recombinant MBP-AinS) [Hanzelka 1999]; S-adenosyl-L-methionine + hexanoyl-[acyl-carrier protein] -> 5'-methylthioadenosine + N-hexanoyl-L-homoserine-1,4-lactone + [acyl-carrier protein] (substrate of recombinant MBP-AinS) [Hanzelka 1999]; S-adenosyl-L-methionine + octanoyl-CoA -> 5'-methylthioadenosine + N-octanoyl-L-homoserine-1,4-lactone + CoA (substrate of recombinant MBP-AinS, lower activity) [Hanzelka 1999]; S-adenosyl-L-methionine + octanoyl-[acyl-carrier protein] -> 5'-methylthioadenosine + N-octanoyl-L-homoserine-1,4-lactone + [acyl-carrier protein] (preferred substrate of native AinS and recombinant MBP-AinS) [Hanzelka 1999]; substrate specificity of purified recombinant enzyme [Schaefer 1996]
Inhibitors (-) in Aliivibrio fischeri: 5'-methylthioadenosine (product inhibition, 51% inhibition at 0.005 mM, 92% inhibition at 0.06 mM) [Hanzelka 1999]; S-Adenosyl-D-homocysteine (50% inhibition at 0.25 mM, 85% inhibition at 2.5 mM) [Hanzelka 1999]; S-adenosyl-L-homocysteine (16% inhibition at 0.25 mM, 45% inhibition at 2.5 mM) [Hanzelka 1999]; [Acyl-carrier-protein] (product inhibition, in presence of 10 mM DTT, 26% inhibition at 0.25 mM, 43% inhibition at 0.5 mM) [Hanzelka 1999]
KM in Aliivibrio fischeri: 0.004 mM for octanoyl-[acyl-carrier protein] (pH 8.5, 25°C, recombinant MBP-AinS) [Hanzelka 1999]; 0.015 mM for octanoyl-CoA (pH 8.5, 25°C, recombinant MBP-AinS) [Hanzelka 1999]; 0.023 mM for S-adenosyl-L-methionine (pH 8.5, 25°C, recombinant MBP-AinS, with octanoyl-[acyl-carrier-protein]) [Hanzelka 1999]; 0.061 mM for S-adenosyl-L-methionine (pH 8.5, 25°C, recombinant MBP-AinS, with octanoyl-CoA) [Hanzelka 1999]; 0.0096 mM for hexanoyl-[acyl-carrier protein] (pH 7.5, 23°C) [Schaefer 1996]; 0.13 mM for S-adenosyl-L-methionine (pH 7.5, 23°C) [Schaefer 1996]
Function in Aliivibrio fischeri: LuxR is an N-3-oxohexanoyl-L-homoserine lactone sensor and an N-3-oxohexanoyl-L-homoserine lactone-dependent transcriptional activator of the luciferase operon. As a population of Vibrio fischeri cells grows in density, the concentration of external N-3-oxohexanoyl-L-homoserine lactone increases. When the concentration of this signal reaches the nanomolar range, its passive efflux from the cells becomes balanced by an influx, so that it can interact with LuxR. LuxR-OHHL complexes bind the promoter of the luxICDABEG operon and activate its transcription. LuxR structure, overview. Three amino acids clustered in the C-terminal domain of LuxR are required for positive control of transcription. Molecular mechanism of action of LuxR as transcription factor, overview [Tsai 2010]; physiological function (chemical communication within populations of bacteria enable them to estimate their population density, a process sometimes referred to as quorum sensing. Signalling among Proteobacteria often involves N-acyl-homoserine lactones, which have identical polar head groups and a variety of hydrophobic acyl groups that differ in length, oxidation, and desaturation. AHL signal molecules are often referred to as autoinducers. They are synthesized by LuxI-type AHL synthases. Most LuxR-type receptors, i.e. LuxR, LasR, and TraR, require N-acyl-homoserine lactones for function and in at least some cases, N-acyl-homoserine lactones are required for protein folding and protease resistance) [Tsai 2010]
Subunits in Aliivibrio fischeri: x * 87000, recombinant MBP-AinS, SDS-PAGE [Hanzelka 1999]
Molecular weight in Aliivibrio fischeri: 87000 Da (x * 87000, recombinant MBP-AinS, SDS-PAGE) [Hanzelka 1999]
pH optimum in Aliivibrio fischeri: 8.5 (assay at) [Hanzelka 1999]; 7.8 [Schaefer 1996]
pH range in Aliivibrio fischeri: 8-10 (sharp drop of activity below pH 8.0 and above pH 10.0, inactive at pH 6.0 and pH 11.0) [Hanzelka 1999]; 7.1-8 (10% of maximal acivity at pH 7.0, 65% at pH 7.1, and 50% at pH 8.0) [Schaefer 1996]
Temperature optimum in Aliivibrio fischeri: 32 °C [Hanzelka 1999]; 20-30 °C [Schaefer 1996]
Temperature range in Aliivibrio fischeri: 15-42 °C (over 60% of maximal activity at 25°C and 37°C, less than 15% of maximal activity at 15°C and 42°C) [Hanzelka 1999]; 18-37 °C (57% of maximal activity at 18°C and 10% at 37°C) [Schaefer 1996]
Cloning in Aliivibrio fischeri: gene ainS, expression of AinS as maltose binding protein-fusion enzyme in Escherichia coli strain XL 1-Blue [Hanzelka 1999]; gene luxI, expression as maltose-binding protein-fusion enzyme in Escherichia coli strain XL 1-Blue [Schaefer 1996]
Purification in Aliivibrio fischeri: recobinant maltose binding protein-fusion AinS from Escherichia coli by amylose affinity chromatography [Hanzelka 1999]; recombinant maltose-binding protein-fusion enzyme from Escherichia coli strain XL 1-Blue by amylose affinity chromatography [Schaefer 1996]
Names used in Aliivibrio fischeri: acylhomoserine lactone synthase [Hanzelka 1999]; AinS [Hanzelka 1999]; AinS protein [Hanzelka 1999]; LuxI [Hanzelka 1999, Tsai 2010]; LuxM [Hanzelka 1999]; the enzymes are members of the LuxI family of synthases [Hanzelka 1999]; acyl homoserine lactone synthase [Schaefer 1996]; autoinducer synthase [Schaefer 1996]; LuxI protein [Schaefer 1996]; AHL synthase [Tsai 2010]

Protein in Pantoea stewartii: genes esaI and lasI [Gould 2006]; formerly Erwinia stewartii, gene esaI [Tsai 2010]
Reaction and mechanism in Pantoea stewartii: an acyl-[acyl-carrier protein] + S-adenosyl-L-methionine = an [acyl-carrier protein] + S-methyl-5'-thioadenosine + an N-acyl-L-homoserine lactone (Thr140 in the acyl-chain binding pocket directs the enzyme towards production of 3-oxohomoserine lactones and is involved in determination of substrate specificity of EsaI) [Gould 2006]
Natural substrates and products in Pantoea stewartii: EsaI and LasI produce N-acyl-L-homoserine lactones signaling molecules as autoinducers of quorum-sensing signaling and regulation of gene expression [Gould 2006]; 3-oxohexanoyl-[acyl-carrier protein] + S-adenosyl-L-methionine -> [acyl-carrier protein] + S-methyl-5'-thioadenosine + N-3-oxohexanoyl-L-homoserine lactone [Tsai 2010]; an acyl-[acyl-carrier protein] + S-adenosyl-L-methionine -> [acyl-carrier protein] + S-methyl-5'-thioadenosine + an N-acyl-L-homoserine lactone [Tsai 2010]
Substrates and products in Pantoea stewartii: substrate specificities of wild-type and mutant EsaI and LasI, overview [Gould 2006]; S-adenosyl-L-methionine + 3-oxodecanoyl-[acyl-carrier protein] -> 5'-methylthioadenosine + N-3-oxodecanoyl-L-homoserine-1,4-lactone + [acyl-carrier protein] (substrate of wild-type and mutant LasI, overview) [Gould 2006]; S-adenosyl-L-methionine + 3-oxododecanoyl-[acyl-carrier protein] -> 5'-methylthioadenosine + N-3-oxododecanoyl-L-homoserine-1,4-lactone + [acyl-carrier protein] (substrate of wild-type and mutant LasI, overview) [Gould 2006]; S-adenosyl-L-methionine + 3-oxohexanoyl-[acyl-carrier protein] -> 5'-methylthioadenosine + N-3-oxohexanoyl-L-homoserine-1,4-lactone + [acyl-carrier protein] (substrate of wild-type EsaI and EsaI mutant T140A) [Gould 2006]; S-adenosyl-L-methionine + 3-oxotetradecanoyl-[acyl-carrier protein] -> 5'-methylthioadenosine + N-3-oxotetradecanoyl-L-homoserine-1,4-lactone + [acyl-carrier protein] (substrate of wild-type and mutant LasI, overview) [Gould 2006]; S-adenosyl-L-methionine + 3-oxoundecanoyl-[acyl-carrier protein] -> 5'-methylthioadenosine + N-3-oxoundecanoyl-L-homoserine-1,4-lactone + [acyl-carrier protein] (substrate of wild-type and mutant LasI, overview) [Gould 2006]; S-adenosyl-L-methionine + hexanoyl-[acyl-carrier protein] -> 5'-methylthioadenosine + N-hexanoyl-L-homoserine-1,4-lactone + [acyl-carrier protein] (preferred substrate of EsaI mutant T140A, no substrate of wild-type EsaI) [Gould 2006]
Function in Pantoea stewartii: malfunction (disruption of esaI caused a sharp decrease in exopolysaccharide accumulation, and production was restored by adding N-3-oxohexanoyl-L-homoserine lactone. EsaR mutants overproduce the same exopolysaccharide, indicating that null mutations in esaR and esaI have opposite phenotypes) [Tsai 2010]; molecular mechanism of action of EsaR as transcription factor, overview [Tsai 2010]; physiological function (chemical communication within populations of bacteria enable them to estimate their population density, a process sometimes referred to as quorum sensing. Signalling among Proteobacteria often involves N-acyl-homoserine lactones, which have identical polar head groups and a variety of hydrophobic acyl groups that differ in length, oxidation, and desaturation. AHL signal molecules are often referred to as autoinducers. They are synthesized by LuxI-type AHL synthases. Most LuxR-type receptors, i.e. LuxR, LasR, and TraR, EsaR in Pantoea stewartii require N-acyl-homoserine lactones for function and in at least some cases, N-acyl-homoserine lactones are required for protein folding and protease resistance. EsaR represses transcription of its own gene, but does not affect expression of esaI. Nevertheless EsaR does regulate EPS and is antagonized by N-3-oxohexanoyl-L-homoserine lactone) [Tsai 2010]
Variants in Pantoea stewartii: T140A (site-directed mutagenesis of EsaI, the mutant shows altered substrate acyl-chain length specificity compared to the wild-type enzyme) [Gould 2006]; T142A (site-directed mutagenesis of LasI, the mutant shows slightly altered substrate acyl-chain length specificity compared to the wild-type enzyme) [Gould 2006]; T142G (site-directed mutagenesis of LasI, the mutant shows reduced activity and altered substrate acyl-chain length specificity compared to the wild-type enzyme) [Gould 2006]; T142S (site-directed mutagenesis of LasI, the mutant shows slightly altered substrate acyl-chain length specificity compared to the wild-type enzyme) [Gould 2006]; T144V (site-directed mutagenesis of LasI, the mutant shows reduced activity and altered substrate acyl-chain length specificity compared to the wild-type enzyme) [Gould 2006]
Cloning in Pantoea stewartii: genes esaI and lasI, expression of wild-type and mutant enzymes in Escherichia coli [Gould 2006]
Names used in Pantoea stewartii: AHL synthase [Gould 2006, Tsai 2010]; EsaI [Gould 2006, Tsai 2010]; LasI [Gould 2006]

References:
[Raychaudhuri 2005] Raychaudhuri, A.; Jerga, A.; Tipton, P.A. Chemical mechanism and substrate specificity of RhlI, an acylhomoserine lactone synthase from Pseudomonas aeruginosa (2005), Biochemistry, 44, 2974-2981.
[Hanzelka 1999] Hanzelka, B.L.; Parsek, M.R.; Val, D.L.; Dunlap, P.V.; Cronan, J.E., Jr.; Greenberg, E.P. Acylhomoserine lactone synthase activity of the Vibrio fischeri AinS protein (1999), J. Bacteriol., 181, 5766-5770.
[Gould 2006] Gould, T.A.; Herman, J.; Krank, J.; Murphy, R.C.; Churchill, M.E. Specificity of acyl-homoserine lactone synthases examined by mass spectrometry (2006), J. Bacteriol., 188, 773-783.
[Parsek 1997] Parsek, M.R.; Schaefer, A.L.; Greenberg, E.P. Analysis of random and site-directed mutations in rhlI, a Pseudomonas aeruginosa gene encoding an acylhomoserine lactone synthase (1997), Mol. Microbiol., 26, 301-310.
[Gould 2004] Gould, T.A.; Schweizer, H.P.; Churchill, M.E. Structure of the Pseudomonas aeruginosa acyl-homoserinelactone synthase LasI (2004), Mol. Microbiol., 53, 1135-1146.
[Schaefer 1996] Schaefer, A.L.; Val, D.L.; Hanzelka, B.L.; Cronan, J.E., Jr.; Greenberg, E.P. Generation of cell-to-cell signals in quorum sensing: acyl homoserine lactone synthase activity of a purified Vibrio fischeri LuxI protein (1996), Proc. Natl. Acad. Sci. USA, 93, 9505-9509.
[Parsek 1999] Parsek, M.R.; Val, D.L.; Hanzelka, B.L.; Cronan, J.E.; Greenberg, E.P. Acyl homoserine-lactone quorum-sensing signal generation (1999), Proc. Natl. Acad. Sci. USA, 96, 4360-4365.
[Steindler 2009] Steindler, L.; Bertani, I.; De Sordi, L.; Schwager, S.; Eberl, L.; Venturi, V. LasI/R and RhlI/R quorum sensing in a strain of Pseudomonas aeruginosa beneficial to plants (2009), Appl. Environ. Microbiol., 75, 5131-5140.
[Kambam 2009] Kambam, P.K.; Eriksen, D.T.; Lajoie, J.; Sayut, D.J.; Sun, L. Altering the substrate specificity of RhlI by directed evolution (2009), ChemBioChem, 10, 553-558.
[Rampioni 2012] Rampioni, G.; Bertani, I.; Pillai, C.R.; Venturi, V.; Zennaro, E.; Leoni, L. Functional characterization of the quorum sensing regulator RsaL in the plant-beneficial strain Pseudomonas putida WCS358 (2012), Appl. Environ. Microbiol., 78, 726-734.
[Tsai 2010] Tsai, C.S.; Winans, S.C. LuxR-type quorum-sensing regulators that are detached from common scents (2010), Mol. Microbiol., 77, 1072-1082.
[Mangwani 2015] Mangwani, N.; Kumari, S.; Das, S. Involvement of quorum sensing genes in biofilm development and degradation of polycyclic aromatic hydrocarbons by a marine bacterium Pseudomonas aeruginosa N6P6 (2015), Appl. Microbiol. Biotechnol., 99, 10283-10297.
[Hansen 2015] Hansen, M.R.; Jakobsen, T.H.; Bang, C.G.; Cohrt, A.E.; Hansen, C.L.; Clausen, J.W.; Le Quement, S.T.; Tolker-Nielsen, T.; Givskov, M.; Nielsen, T.E. Triazole-containing N-acyl homoserine lactones targeting the quorum sensing system in Pseudomonas aeruginosa (2015), Bioorg. Med. Chem., 23, 1638-1650.
[Chang 2014] Chang, C.; Krishnan, T.; Wang, H.; Chen, Y.; Yin, W.; Chong, Y.; Tan, L.; Chong, T.; Chan, K. Non-antibiotic quorum sensing inhibitors acting against N-acyl homoserine lactone synthase as druggable target (2014), Sci. Rep., 4, 7245.
[Yang 2018] Yang, Y.; Zhou, M.; Hardwidge, P.; Cui, H.; Zhu, G. Isolation and characterization of N-acyl homoserine lactone-producing bacteria from cattle rumen and swine intestines (2018), Front. Cell. Infect. Microbiol., 8, 155 .